# small nucleolar RNA SNORD96
KEGG ortholog K27117
Symbol: SNORD96, U96

[Functional classification]
KEGG Orthology (KO) > Brite Hierarchies > Protein families: genetic information processing > Ribosome biogenesis
KEGG Orthology (KO) > Brite Hierarchies > RNA family > Non-coding RNAs
Ribosome biogenesis > Related small nucleolar RNAs > Box C/D snoRNAs > SnoRNAs act as guides for 2'-O-ribose methylation
Non-coding RNAs > Small nucleolar RNA

[Genes in model organisms]
Homo sapiens (human): SNORD96A, SNORD96B
Mus musculus (house mouse): Snord96a
Rattus norvegicus (rat): Snord96a

[References]
Dieci G et al. Eukaryotic snoRNAs: a paradigm for gene expression flexibility. Genomics 94:83-8 (2009) doi:10.1016/j.ygeno.2009.05.002
